superpathway of pantothenate and coenzymeA biosynthesis

Organism: Arabidopsis thaliana
Source: AraCyc 15.0

Identifier: PWY-4221ARA
Pathway class: Coenzyme A Biosynthesis
Sub-pathways: coenzyme A biosynthesis I
Evidence: experimental
References: PMID 12860978, 12614618, 16415216

Summary:
General background: Pantothenate (vitamin B5) is the universal precursor for the synthesis of the 4'-phosphopantetheine moiety of coenzyme A and acyl carrier protein. Only plants and microorganisms can synthesize pantothenate de novo. In contrast to the bacterial biosynthesis of pantothenate (phosphopantothenate biosynthesis I), plant pathways for pantothenate formation are incomplete. 

Coenzyme A (CoA), derived from pantothenate is a cofactor of ubiquitous occurrence in plants, bacteria and animals needed in a large number of enzymatic reactions central to intermediary metabolism, including the oxidation of fatty acids, carbohydrates, and amino acids.

About the pathway: Feeding studies in Pisum sativum leaf discs support the existence of a similar biosynthesis pathway of pantothenate via pantoate: when fed with [14C]valine, the radiolabel was incorporated into α-oxoisovalerate, oxopantoate and pantoate. The last enzyme of the pathway: pantothenate synthetase catalyzes the formation of pantothenate from pantoate and β-alanine. The origin of plant β-alanine is uncertain but appears to be different from that of bacteria which synthesize it from L-aspartate. Instead plants seem to produce β-alanine from a variety of other sources, like polyamines, uracil and propionate (for one example, see β-alanine biosynthesis II) [PMID 16042590, 17932772].

The biosynthesis of CoA is carried out from pantothenate in five enzymatic steps. All of the enzymes involved have been recently identified in Arabidopsis thaliana and the metabolic sequence confirmed in vitro by combining the recombinant enzymes [PMID 12860978]. 

Pantothenate kinase, the enzyme catalyzing the first step, phosphorylates 4'-phosphopantothenate to 4'-phosphopantothenate followed by the addition of cysteine resulting in the formation of (R)-4'-phospho-N-pantothenoylcysteine (PPC). PPC is decarboxylated in the next reaction to 4'-phosphopantetheine and then in two successive reactions converted to CoA by the enzymatic action of 4'-phosphopantetheine adenylyltransferase and dephospho-CoA kinase [PMID 12860978] [PMID 12614618]. The reactions in the biosynthetic route towards CoA parallel the reaction sequence obtained in bacteria but differ regarding the functionality of the involved enzymes. In plants every step is catalyzed by single monofunctional enzymes, whereas in bacteria and mammals bifunctional enzymes are employed [PMID 16415216].

Reactions in order:
[phosphopantothenate biosynthesis I]
1. a 5,10-methylenetetrahydrofolate + 3-methyl-2-oxobutanoate + H2O => 2-dehydropantoate + a tetrahydrofolate (EC 2.1.2.11; 3-CH3-2-OXOBUTANOATE-OH-CH3-XFER-RXN)
   enzyme: ketopantoate hydroxymethyltransferase, encoded by PANB1 (AT2G46110.1), PANB2 (AT3G61530.1); evidence: computational, experimental, PMID 14675432
2. H+ + 2-dehydropantoate + NADPH => (R)-pantoate + NADP+ (EC 1.1.1.169; 2-DEHYDROPANTOATE-REDUCT-RXN)
   enzyme: 2-dehydropantoate 2-reductase, encoded by AT5G34780.1; evidence: author statement, PMID 14675432
3. β-alanine + (R)-pantoate + ATP => H+ + (R)-pantothenate + diphosphate + AMP (EC 6.3.2.1; PANTOATE-BETA-ALANINE-LIG-RXN)
   enzyme: pantoate:β-alanine ligase, encoded by PANC (AT5G48840.1); evidence: computational, experimental, PMID 14675432
4. (R)-pantothenate + ATP => H+ + (R)-4'-phosphopantothenate + ADP (EC 2.7.1.33; PANTOTHENATE-KIN-RXN)
   enzyme: pantothenate kinase, encoded by AT4G32180.1; evidence: computational, experimental, PMID 16897480
   enzyme: pantothenate kinase 1, encoded by AtCoaA (AT1G60440.1); evidence: experimental, PMID 12860978. Note: The cDNA encoding the pantothenate kinase, the first committed step in the CoA biosynthesis, was isolated from Arabidopsis thaliana and recombinant expressed in E. coli. The molecular function was shown to phosphorylate pantothenate to form 4'-phosphopantothenate [PMID 12860978].
[coenzyme A biosynthesis I]
5. (R)-4'-phosphopantothenate + L-cysteine + CTP => H+ + R-4'-phosphopantothenoyl-L-cysteine + diphosphate + CMP (EC 6.3.2.5; P-PANTOCYSLIG-RXN)
   enzyme: phosphopantothenoylcysteine synthetase, encoded by ATCoaB (AT1G12350.1); evidence: experimental, PMID 12860978. Note: The cDNA encoding the phosphopantothenoylcysteine synthetase (PPC synthetase) was isolated from Arabidopsis thaliana and recombinant expressed in E. coli. The molecular function was shown to add cysteine forming (R)-4'-phospho-N-pantothenoylcysteine (PPC) [PMID 12860978]. This reaction is thought to be a key reaction because it forms the peptide bond between 4-phosphopantothenate and cysteine introducing (after decarboxylation) the reactive cysteamine residue of coenzyme A.
   enzyme: phosphopantothenoylcysteine synthetase, encoded by AT5G02080.5; evidence: computational
6. H+ + R-4'-phosphopantothenoyl-L-cysteine => 4'-phosphopantetheine + CO2 (EC 4.1.1.36; P-PANTOCYSDECARB-RXN)
   enzyme: phosphopantothenoylcysteine decarboxylase, encoded by AT1G48605.1; evidence: experimental, PMID 16415216
   enzyme: phosphopantothenoylcysteine decarboxylase, encoded by AtCoaC (AT3G18030.1); evidence: experimental, PMID 12860978, 12614618. Note: The cDNA encoding the phosphopantothenoylcysteine decarboxylase (PPCDC) was isolated from Arabidopsis thaliana and recombinant expressed in E. coli. The molecular function was shown to liberate carbon dioxide forming 4'-phosphopantetheine [PMID 12860978]. The enzyme has been crystallized and its reaction mechanism investigated [PMID 12614618].
7. H+ + 4'-phosphopantetheine + ATP => 3'-dephospho-CoA + diphosphate (EC 2.7.7.3; PANTEPADENYLYLTRAN-RXN)
   enzyme: 4'-phosphopantetheine adenylyltransferase, encoded by AtCoaD (AT2G18250.1); evidence: experimental, PMID 12860978. Note: The cDNA encoding the 4'-phosphopantetheine adenylyltransferase was isolated from Arabidopsis thaliana, recombinant expressed in E. coli and its molecular function confirmed [PMID 12860978].
8. 3'-dephospho-CoA + ATP => H+ + coenzyme A + ADP (EC 2.7.1.24; DEPHOSPHOCOAKIN-RXN)
   enzyme: dephospho-CoA kinase, encoded by AtCoaE (AT2G27490.1); evidence: computational, experimental, PMID 12860978. Note: The cDNA encoding the dephospho-CoA kinase was isolated from Arabidopsis thaliana and recombinant expressed in E. coli. The enzyme catalyzes the final step involved in the CoA biosyntheisi. The molecular function was shown to phosphorylate the ribosyl moiety forming CoA [PMID 12860978].

Genes (12): KPHMT1, PANB2, AT5G34780, PANC, PANK2, PANK1, COAB, AT5G02080, ATHAL3B, HAL3A, COAD, ATCOAE
